STRA6: pathway-derived functional interactions
Reactome functional interaction network. Organism: Homo sapiens.

- STRA6 is functionally linked, without direction, to [same complex, shared input] RBP4, TTR.